# SQLE
Organism: Homo sapiens

Complexes listed under this subunit:
1. SQLE x2 [PDB; PDB:6c6p, PDB:6c6n, PDB:6c6r]